Relations of Homo sapiens BTAF1 in Comparative Toxicogenomics Database, through Pathway Commons
Gene-to-gene relations here were derived automatically, often by joining two papers through a shared chemical. They need not mean that one gene acts on the other.

BTAF1 has its expression controlled by INS [PMID 28628672].
BTAF1 has its state changed by AQP7 [PMID 11972053, 32406909]; AQP9 [PMID 11972053, 19341753, 32406909]; AS3MT [PMID 28537708, 32406909]; CTSL [PMID 23968587, 32406909]; GSTO1 [PMID 16930657, 32406909]; PNP [PMID 12928150, 19248796, 32406909]; SLCO1B1 [PMID 16479312, 32406909].
BTAF1 is affected by 2,4,6-tribromophenol [PMID 31675489]; 2-methylcholine [PMID 21179406]; 3,3',5,5'-tetrabromobisphenol A [PMID 31675489]; 3-isobutyl-1-methyl-7H-xanthine [PMID 28628672]; 4,4'-sulfonyldiphenol [PMID 28628672, 31601247]; Arsenic [PMID 21291286]; FR900359 [PMID 37730182]; Zinc deficiency [PMID 18593933]; aristolochic acid A [PMID 33212167]; arsenite(3-) [PMID 32406909]; benzo[a]pyrene diol epoxide I [PMID 19150397]; bisphenol A [PMID 31601247]; bisphenol F [PMID 28628672]; caffeine [PMID 35688186]; copper(II) sulfate [PMID 19549813, 19789285]; cyclosporin A [PMID 20106945]; decabromodiphenyl ether [PMID 31675489]; dexamethasone [PMID 28628672]; diuron [PMID 35967413]; doxorubicin [PMID 29803840]; fulvestrant [PMID 31601247]; hydrogen peroxide [PMID 21179406]; indometacin [PMID 28628672]; perfluorooctane-1-sulfonic acid [PMID 27153767]; ribonucleotide.
BTAF1 is affected by valproic acid [PMID 23179753, 27188386].
BTAF1 is in a complex with G3BP1.